MNXR115748: CARNRACE-RXN.c

Reaction: (S)-carnitine (MNXM1105736) = (R)-carnitine (MNXM1105737)
Mass and charge balanced.
EC numbers: 5.-.-.-; 5.1.2.M1

The same reaction in each source database:
- MetaCyc CARNRACE-RXN: D-carnitine <=> L-carnitine
- ModelSEED rxn19262 (CARNRACE-RXN.c): D-Carnitine = Carnitine
